DHA inhibits VEGF-induced endothelial cell migration, which plays a role in angiogenesis and wound repair
Docosahexaenoic acid regulates vascular endothelial cell function and prevents cardiovascular disease. Kazuo Yamagata. Lipids Health Dis. 2017;16:118. PMC5472966, F4

DHA inhibits VEGF-induced endothelial cell migration, which plays a role in angiogenesis and wound repair. The effects of DHA on wound repair and angiogenesis are due, at least in part, to a reduction in cell migration. DHA reduces VEGF-induced cell migration mediated by FFAR4 and the PP2A/ERK1/2/eNOS signaling pathway. Abbreviations: DHA, docosahexaenoic acid; FFAR4, Free fatty acid receptor 4; PP2A, protein phosphatase 2A; ERK, extracellular signal-regulated kinase; eNOS, eNOS, endothelial nitric oxide synthase; NO, nitric oxide

Candidate Homo sapiens genes, from OCR of the figure and alias matching: VEGFC, PGF, VEGFA, VEGFB, FFAR4, MAPK3, MAPK1, VEGFD
